Target: MRPS35
Organism: Homo sapiens
Identifier: P82673
Protein name: Small ribosomal subunit protein mS35

Regulation collected from pathway and interaction resources:
1. AR (Androgen receptor) regulates transcription of MRPS35 [HTRIdb; PMID 20610535]

Intercellular roles and location: intracellular